Olmesartan
KEGG compound C21543

Properties:
  Formula: C24H26N6O3
  Exact mass: 446.2066
  Mol weight: 446.50

Classification:
  Prodrugs [br08324.html]

Comment:
  Same as: D05246

Cross-references:
  CAS: 144689-24-7
  PubChem: 336445181
  PDB-CCD: OLM[PDBj]
